Pathway figure: Representation of PTEN/Akt/mTOR (phosphatase and tensin homolog/Akt/mammalian target of rapamycin) pathway
Paper: Phase II Study of Temsirolimus in Women With Recurrent or Metastatic Endometrial Cancer: A Trial of the NCIC Clinical Trials Group. Amit M. Oza, et al. J Clin Oncol. 2011 Aug 20;29(24):3278-3285. PMC3158598, Fig 1

Caption: Representation of PTEN/Akt/mTOR (phosphatase and tensin homolog/Akt/mammalian target of rapamycin) pathway. CCI-779, temsirolimus; EIF-4E, eukaryotic translation initiation factor 4E; P13K, phosphatidylinositol 3-kinase; P70s6k, phosphorylated s6 kinase; Rad 001, everolimus; RTK, receptor tyrosine kinase.
